MNXR196167: (E)-4-hydroxy-3-methylbut-2-en-1-yl-diphosphate:oxidized ferredoxin oxidoreductase (hydrating)

Reaction: 2-C-methyl-D-erythritol 2,4-cyclic diphosphate + 2 a reduced ferredoxin [iron-sulfur] cluster + H(+) = (2E)-4-hydroxy-3-methylbut-2-enyl diphosphate + 2 an oxidized ferredoxin [iron-sulfur] cluster + H2O
Mass and charge balanced.
Compounds:
- 2-C-methyl-D-erythritol 2,4-cyclic diphosphate (MNXM1168; chebi:58483), C5H10O9P2, charge -2, SMILES C[C@@]1(CO)OP(=O)([O-])OP(=O)([O-])OC[C@H]1O
- a reduced ferredoxin [iron-sulfur] cluster (MNXM169; metacycM:Reduced-ferredoxins), Fe2S2*8, charge 1, SMILES [*][*][Fe+2]1([*][*])[S-2][Fe+3]([*][*])([*][*])[S-2]1
- H(+) (MNXM1; mnx:PROTON), H, charge 1, SMILES [H+]
- (2E)-4-hydroxy-3-methylbut-2-enyl diphosphate (MNXM1370498; chebi:128753), C5H9O8P2, charge -3, SMILES C/C(=C\COP(=O)([O-])OP(=O)([O-])[O-])CO
- an oxidized ferredoxin [iron-sulfur] cluster (MNXM178; metacycM:Oxidized-ferredoxins), Fe2S2*8, charge 2, SMILES [*][*][Fe+3]1([*][*])[S-2][Fe+3]([*][*])([*][*])[S-2]1
- H2O (WATER; mnx:WATER), H2O, charge 0, SMILES [H]O[H]
EC numbers: 1.17.7.1 ((E)-4-hydroxy-3-methylbut-2-enyl-diphosphate synthase (ferredoxin))

The same reaction in each source database:
- KEGG R08689 ((E)-4-hydroxy-3-methylbut-2-en-1-yl-diphosphate:oxidized ferredoxin oxidoreductase (hydrating)): 2-C-Methyl-D-erythritol 2,4-cyclodiphosphate + 2 Reduced ferredoxin <=> 1-Hydroxy-2-methyl-2-butenyl 4-diphosphate + H2O + 2 Oxidized ferredoxin
- MetaCyc RXN0-882: (E)-4-hydroxy-3-methylbut-2-en-1-yl diphosphate + 2 an oxidized ferredoxin [iron-sulfur] cluster + H2O <= 2-C-methyl-D-erythritol-2,4-cyclodiphosphate + 2 a reduced ferredoxin [iron-sulfur] cluster + H+
- ModelSEED rxn14070 ((E)-4-hydroxy-3-methylbut-2-en-1-yl-diphosphate:oxidized ferredoxin oxidoreductase (hydrating); (E)-4-hydroxy-3-methylbut-2-en-1-yl-diphosphate:oxidized ferredoxin; (E)-4-hydroxy-3-methylbut-2-en-1-yl-diphosphate:oxidized ferredoxinoxidoreductase (hydrating); R08689): 2 H+ + 2-C-methyl-D-erythritol2-4-cyclodiphosphate + 2 Reducedferredoxin = H2O + 1-Hydroxy-2-methyl-2-butenyl 4-diphosphate + 2 Oxidizedferredoxin
- ModelSEED rxn32619 ((E)-4-hydroxy-3-methylbut-2-en-1-yl-diphosphate:oxidized ferredoxin; (E)-4-hydroxy-3-methylbut-2-en-1-yl-diphosphate:oxidized ferredoxin oxidoreductase (hydrating); (E)-4-hydroxy-3-methylbut-2-en-1-yl-diphosphate:oxidized ferredoxinoxidoreductase (hydrating); rxn1010_p): 2 H+ + 2-C-methyl-D-erythritol2-4-cyclodiphosphate + 2 Reducedferredoxin = H2O + 1-Hydroxy-2-methyl-2-butenyl 4-diphosphate + 2 Oxidizedferredoxin
